(+)-2-epi-prezizaene synthase
Rhea reaction RHEA:31415

Enzyme classification: EC 4.2.3.226, (+)-2-epi-prezizaene synthase
Equation: (2Z,6E)-farnesyl diphosphate = (+)-2-epi-prezizaene + diphosphate
Participants:
- (2Z,6E)-farnesyl diphosphate [2-cis,6-trans-farnesyl diphosphate(3−)]: CHEBI:162247; formula C15H25O7P2, charge -3; SMILES CC(C)=CCC/C(C)=C/CC/C(C)=C\COP(=O)([O-])OP(=O)([O-])[O-]
- (+)-2-epi-prezizaene: CHEBI:62762; formula C15H24, charge 0; SMILES C=C1[C@@H]2CC[C@]3(C2)[C@H](C)CC[C@@H]3C1(C)C
- diphosphate [diphosphate(3−)]: CHEBI:33019; formula HO7P2, charge -3; SMILES O=P([O-])([O-])OP(=O)([O-])O
Reaction SMILES (left to right): CC(C)=CCC/C(C)=C/CC/C(C)=C\COP(=O)([O-])OP(=O)([O-])[O-]>>[H][C@@]12CC[C@]3(C1)[C@H](C)CC[C@]3([H])C(C)(C)C2=C.O=P([O-])([O-])OP(=O)([O-])O
Status: approved, chemically balanced.
Gene Ontology function: GO:0102201 (+)-2-epi-prezizaene synthase activity
Cross-references: MetaCyc RXN-12117

Enzymes curated in Swiss-Prot (1 proteins, 1 organisms):
- Nicotiana tabacum (Common tobacco): EAS3, 5-epi-aristolochene synthase (Q40577; physiological direction left-to-right; experimental; PMID:20175559, PMID:20201526)

Literature: PMID:20201526, PMID:20175559
